Organism: Homo sapiens

Regulation collected from pathway and interaction resources:
CSNK2A2 (Casein kinase II subunit alpha') activates [this gene product] [HINT, Wang; PMID 32707033, 35271311]
CDK2 (Cyclin-dependent kinase 2) acts on [this gene product] [HPRD, NetworKIN, PhosphoSite, iPTMnet, phosphoELM; PMID 17570479]
COP1 (E3 ubiquitin-protein ligase COP1) inhibits [this gene product] [SIGNOR; PMID 19805145]
PITX3 (Pituitary homeobox 3) activates [this gene product] [SIGNOR; PMID 21368136]
Signalling regulators without a cited paper, each activates [this gene product]: AKT1, ARAF, AURKB, AXL, BMPR1B, BMX, CHEK2, CSK, DDR1, EPHB3, ERBB2, FGFR1, FGFR2, FYN, GSK3B, IGF1R, JAK2, KIT, LCK, LYN, MAP2K2, MAP2K7, MAST2, MAX, MET, MKNK1, MKNK2, MYC, NEK2, NEK3, PAK1, PAK4, PDGFRB, PIM1, PRKACB, PRKCA, PRKCQ, PRKCZ, PTK2B, PTK6, RAF1, RPS6KA3, RPS6KA5, SGK1, SRPK1, STK4, STYK1, SYK, TNK2, TYK2, ZAP70 [Wang]; BMPR2, CDK4, CDK5, CLK2, CSNK1E, DYRK1B, HIPK1, MAPK1, MAPK10, MAPK12, MAPK9, MAST1, NEK4, PBK, PLK3, PRKCI, PXK, RPS6KA4, SNRK, SRPK2, STK17A, STK38, STK40, TBK1, WEE1 [PhosphoNetworks, Wang]
Signalling regulators without a cited paper, each acts on [this gene product]: EP300 [iPTMnet]
BMAL1+CLOCK complex induces transcription of [this gene product] [SIGNOR; PMID 24089055]
LMO4 (LIM domain transcription factor LMO4) induces transcription of [this gene product] [TRRUST; PMID 16288053]
SP1 (Transcription factor Sp1) induces transcription of [this gene product] [TRRUST, DoRothEA confidence D; PMID 21555589]
hsa-miR-30c targets the mRNA of [this gene product] [miRTarBase; PMID 22139444, 23988701, 24595016]
hsa-miR-125a-3p targets the mRNA of [this gene product] [miRTarBase; PMID 25998575, 28088556]
hsa-miR-543 targets the mRNA of [this gene product] [miRTarBase; PMID 26968810]
hsa-miR-559 targets the mRNA of [this gene product] [miRTarBase, miRecords; PMID 19584269]
hsa-miR-661 targets the mRNA of [this gene product] [miR2Disease, miRTarBase, miRecords; PMID 19584269]
Phosphorylation at Ser522 by CDK2 [HPRD, PhosphoSite, phosphoELM]
Binding partners, no direction known: BCL11B [HINT, InnateDB; PMID 16091750, 33961781]; CSNK1G2 [InnateDB, Lit-BM-17; PMID 15077195]; DDX18 [HPRD, SPIKE; PMID 16169070]; GPR183 [HPRD, SPIKE; PMID 16169070]; GRB2 [HPRD, SPIKE; PMID 11483358, 16189514]; HDAC1 [HINT, HPRD, IntAct, SPIKE; PMID 11146623, 16511565, 18451879, 21258344, 23752268, 23791785, 26028330, 26496610, 27098840, 27109927, 29997244, 33264408, 33961781, 35271311, 10840944, 16189514]; HDAC2 [BioGRID, HINT, HPRD, InnateDB, IntAct; PMID 17671180, 20651739, 11146623, 12431981, 18451879, 21258344, 23752268, 26028330, 35271311]; HIF1A [HINT, HPRD, SPIKE; PMID 16511565, 16969516]; IKZF1 [HINT, IntAct; PMID 33961781, 25416956]; JUN [DIP, HINT; PMID 21555589, 25609649]; KPNA4 [HINT, HuRI, IntAct; PMID 35271311, 32296183]; MBD3 [HINT, Lit-BM-17; PMID 22196727, 25123934, 26028330, 21670149]; MBD3L2 [HINT, InnateDB; PMID 15701600, 33961781]; MNAT1 [HPRD, Lit-BM-17, SPIKE; PMID 12527756, 16189514]; NELFCD [HPRD, SPIKE; PMID 16169070]; RBBP4 [HINT, HPRD, HuRI, IntAct, Lit-BM-17, SPIKE; PMID 24920672, 27098840, 33022847, 33264408, 33961781, 35271311, 12920132, 25416956, 32296183, 18067919, 21670149, 26186194, 27705803, 16189514]; SUMO2 [HINT, LMPID; PMID 19394292, 32786267, 21965678]; TP53 [HINT, HPRD, SPIKE; PMID 12920132, 19837670, 16713569]; ZEB2 [HINT, IntAct; PMID 26028330, 34026424]

Intercellular roles and location: intracellular

Target: MTA1
Identifier: Q13330
Protein name: Metastasis-associated protein MTA1